Possible Homo sapiens genes, matched automatically to the figure's text: HRAS, BRAF, NRAS, ARAF, AKT1S1, KRAS, RAF1, CRX

Caption: Raf activation by Ras. Raf consists of a catalytic domain which has 2 lobes (C- and N-lobes), a cysteine-rich domain (CRD), and Ras-binding domain (RBD). The CRD connects to the catalytic domain via a flexible hinge region. In resting cells (bottom of figure), Raf monomers are autoinhibited by their CRD domain which interacts with the catalytic domain. Interaction with membrane-anchored GTP-bound Ras relieves the autoinhibition. RBD at the N-terminal of Raf interacts with Ras, swinging the CRD away, and exposing the Raf dimerization surface. Raf dimerizes by a side-to-side interaction, creating an asymmetric active dimer. Raf's CRD interacts with the membrane, stabilizing the complex. This architecture effectively creates a Raf-linked Ras dimer. However, in addition, it is currently believed that Ras also forms direct dimers. While dimerization and clustering provide co-localization and leads to cooperativity, here our major tenet is that they drive specificity and that this is the major reason that they evolved. Clustering can help thwart pathway redundancy of Ras isoforms. The protein databank (PDB) codes for the structures shown here are: 1UWH (Raf dimer), 2L05 (RBD), and 3GFT (Ras).
Paper: Plasma membrane regulates Ras signaling networks . Tanmay Sanjeev Chavan, et al. Cell Logist. 2015 Oct-Dec;5(4):e1136374. PMC4820813, F5
Pathway figure: Raf activation by Ras
